Organism: Pseudomonas aeruginosa PAO1
Location: Cytoplasmic
General function: carbon utilization, cellular amino acid catabolic process, benzoate catabolic process, cellular catabolic process
Specific function: chloromuconate cycloisomerase activity, manganese ion binding, muconate cycloisomerase activity

Gene Ontology:
Function: chloromuconate cycloisomerase activity; manganese ion binding; muconate cycloisomerase activity
Process: carbon utilization; cellular amino acid catabolic process; benzoate catabolic process; cellular catabolic process

Protein: muconate cycloisomerase I cis; cis-muconate lactonizing enzyme I (catB, PA2509)